The conversion of a T:G mispair to a T:A mutation by guanine oxidation followed by long-patch base excision repair
How does inflammation drive mutagenesis in colorectal cancer?. Chia Wei Hsu, et al. Trends Cancer Res. 2017;12:111-132. PMC6107301, F8

The conversion of a T:G mispair to a T:A mutation by guanine oxidation followed by long-patch base excision repair. Long-patch BER could convert the T:G mispair to a T:A mutation; however, this pathway is blocked by the APC protein.

Candidate Homo sapiens genes, from OCR of the figure and alias matching: POLB, MPG, APC
Candidate Mus musculus genes, from OCR of the figure and alias matching: Polb, Mpg, Apc
